Pathway figure: Complex metabolic disruption in Mtb
Paper: Death of Mycobacterium tuberculosis by l-arginine starvation. Valerie Mizrahi, et al. Proc Natl Acad Sci U S A. 2018 Sep 25;115(39):9658-9660. PMC6166815, F1

Caption: Death of Mtb resulting from l-arginine starvation is associated with complex metabolic disruption. The top section shows the biosynthetic pathway for l-arginine from l-glutamate, highlighting the steps at which pathway blockage occurs in the ΔargB and ΔargF mutants. Oxphos, oxidative phosphorylation; Tat, twin-arginine translocation; TCA, tricarboxylic acid.
